Organism: Listeria monocytogenes serotype 4b (strain F2365)

Sub-pathway: UDP from UMP (UMPK route)
Step 1 of 1: Uridylate kinase, gene pyrH (LMOf2365_1330), UniProt Q720A9, EC 2.7.4.22
  UMP + ATP = UDP + ADP [RHEA:24400]
  Regulation: Allosterically activated by GTP. Inhibited by UTP.
  Location: Cytoplasm
  Evidence for the pathway: by sequence model

Sub-pathway: CTP from UDP
Step 2 of 2: CTP synthase, gene pyrG (LMOf2365_2531), UniProt Q71WM0, EC 6.3.4.2
  UTP + L-glutamine + ATP + H2O = CTP + L-glutamate + ADP + phosphate + 2 H(+) [RHEA:26426]
  L-glutamine + H2O = L-glutamate + NH4(+) [RHEA:15889]
  UTP + NH4(+) + ATP = CTP + ADP + phosphate + 2 H(+) [RHEA:16597]
  Regulation: Allosterically activated by GTP, when glutamine is the substrate; GTP has no effect on the reaction when ammonia is the substrate. The allosteric effector GTP functions by stabilizing the protein conformation that binds the tetrahedral intermediate(s) formed during glutamine hydrolysis. Inhibited by the product CTP, via allosteric rather than competitive inhibition.
  Evidence for the pathway: by sequence model

Pathway: CTP biosynthesis via de novo pathway (pyrimidine metabolism) in Listeria monocytogenes serotype 4b (strain F2365).
